TECTA (Homo sapiens): relations recorded in Comparative Toxicogenomics Database
Pathway Commons computed the links between genes from records about chemicals. Many just mean that two genes share a chemical or a treatment in the cited papers.

TECTA has its expression controlled by PPARA [PMID 19710929].
TECTA is affected by 4,4'-sulfonyldiphenol [PMID 27685785]; CGP 52608 [PMID 28238834]; Delta(9)-tetrahydrocannabinol [PMID 29691375]; O-methyleugenol [PMID 32234424]; aflatoxin B1 [PMID 27153756]; benzo[a]pyrene [PMID 21714911, 22300585, 22316170, 27901495]; cadmium atom [PMID 35301059]; cyclosporin A [PMID 27989131]; fulvestrant [PMID 31601247]; methylisothiazolinone [PMID 31629900]; pirinixic acid [PMID 19710929].
TECTA is in a complex with RORA.